# DNA-directed primase/polymerase protein
KEGG ortholog K22761
Symbol: PRIMPOL
EC: 2.7.7.102, 2.7.7.7

Diseases:
- Myopia (H02041)

Functional classification:
- KEGG Orthology (KO) > Brite Hierarchies > Protein families: genetic information processing > DNA repair and recombination proteins
- KEGG Orthology (KO) > Brite Hierarchies > Protein families: genetic information processing > Mitochondrial biogenesis
- Enzymes > 2. Transferases > 2.7  Transferring phosphorus-containing groups > 2.7.7  Nucleotidyltransferases > 2.7.7.7  DNA-directed DNA polymerase
- Enzymes > 2. Transferases > 2.7  Transferring phosphorus-containing groups > 2.7.7  Nucleotidyltransferases > 2.7.7.102  DNA primase AEP
- DNA repair and recombination proteins > Eukaryotic type > Other factors with a suspected DNA repair function > DNA polymerases
- Mitochondrial biogenesis > Mitochondrial DNA transcription, translation, and replication factors > Mitochondrial DNA replication factors > Mitochondrial DNA polymerase

Genes in model organisms:
- Homo sapiens (human): PRIMPOL
- Mus musculus (house mouse): Primpol
- Arabidopsis thaliana (thale cress): AT5G52800
- Rattus norvegicus (rat): Primpol
- Danio rerio (zebrafish): primpol
- Oryza sativa japonica (Japanese rice): 9272191

Cross-references:
- GO: 0003896 0003887

References:
- Wan L et al. hPrimpol1/CCDC111 is a human DNA primase-polymerase required for the maintenance of genome integrity. EMBO Rep 14:1104-12 (2013) doi:10.1038/embor.2013.159
- Garcia-Gomez S et al. PrimPol, an archaic primase/polymerase operating in human cells. Mol Cell 52:541-53 (2013) doi:10.1016/j.molcel.2013.09.025
